MNXR137561: PPM-mycolate-synthase

Reaction: alpha-meroacyl-1-mycolate-ppm + H2O = Polyprenyl-mannose + alpha-meroacyl-1-mycolate
Not balanced or not checked.

The same reaction in each source database:
- ModelSEED rxn13520 (PPM-mycolate-synthase; PPMMS1): H+ + alpha-meroacyl-1-mycolate + Polyprenyl-mannose = H2O + alpha-meroacyl-1-mycolate-ppm
